Aryl hydrocarbon receptor in central nervous system tumors: Biological and therapeutic implications
Role of aryl hydrocarbon receptor in central nervous system tumors: Biological and therapeutic implications. Montserrat Zaragoza-Ojeda, et al. Oncol Lett. 2021 Jun;21(6):460. PMC8063300, F1

Canonical activation of the AhR pathway. In the cytoplasm, AHR resides in a molecular complex, to give it stability (A); this complex is formed with two Hsp90 proteins, AIP and p23. Following ligand binding, AHR dissociates from the complex and translocates to the nucleus (B). Inside the nucleus, AHR dimerizes with ARNT (green arrows) to form a heterodimer that binds to the XRE sites on the gene promoters involved in xenobiotic metabolism (C). Following the activation of response genes, AHR becomes the target of the ubiquitin 3-ligase (D) and undergoes degradation by the 26S proteasome in the nucleus (E). The activation of the non-canonical pathway (orange arrows) is performed through the binding of AHR to other proteins, such as pRB, RelA or RelB. In this case, AHR and RelB together bind to other genes with an XRE cis site in their promoter, and activate several genes that participate in growth, differentiation, metabolism, the cell cycle, cell adhesion, apoptosis, immune response and inflammation (F). AHR, aryl hydrocarbon receptor; Hsp90, heat shock protein 90; AIP, AHR-interacting protein; ARNT, AHR nuclear receptor translocator; XRE, xenobiotic response elements; pRB, retinoblastoma.

Candidate Homo sapiens genes, from OCR of the figure and alias matching: AHR, AIP, RELA, RELB, ARNT, IK, CYP1A1, NQO1
